IL1 (interleukin-1 family)
Signalling relations curated in SPIKE. Organism: Homo sapiens.
Interleukin-1 alpha and beta possesses a wide spectrum of metabolic, physiological, haematopoietic activities, and plays  central roles in the regulation of the immune responses. they binds to the interleukin-1 receptor
The IL1B  cytokine is an important mediator of the inflammatory response, and is involved in a variety of cellular activities, including cell proliferation, differentiation, and apoptosis.

- Family with members: IL1A, IL1B